tetrachloroisophthalonitrile
Mus musculus, Comparative Toxicogenomics Database, MeSH C005806

Tetrachloroisophthalonitrile results in decreased expression of mRNA:
- Acly, Acot1, Acox1, Cpt1a, Dgat1, Dgat2, Fabp1, Fasn, Gck, Gpam, Pklr, Ppara, Pparg, Scd1, Slc27a2 (PMID 33246813)

Tetrachloroisophthalonitrile results in decreased expression of protein:
- Bcl2, Bmp15, Cyp11a1, Fshr, Gdf9, Gja1, Hsd17b4, Hsd3b1 (PMID 30586609)
- Cftr, Ins1, Muc2 (PMID 33246813)

Tetrachloroisophthalonitrile results in increased expression of mRNA:
- Ano1, Defa20, Klf4, Mep1b, Muc1, Muc2, Slc26a3, Slc26a6, Slc9a3 (PMID 33246813)

Tetrachloroisophthalonitrile results in increased expression of protein:
- Bax, Rad51 (PMID 30586609)

Interactions in context:
- [procymidone co-treated with tetrachloroisophthalonitrile] results in decreased expression of ACLY mRNA (PMID 33246813)
- [procymidone co-treated with tetrachloroisophthalonitrile] results in decreased expression of ACOT1 mRNA (PMID 33246813)
- [procymidone co-treated with tetrachloroisophthalonitrile] results in decreased expression of ACOX1 mRNA (PMID 33246813)
- [tetrachloroisophthalonitrile co-treated with procymidone] results in increased expression of ANGPT4 mRNA (PMID 33246813)
- [procymidone co-treated with tetrachloroisophthalonitrile] results in decreased expression of CFTR protein (PMID 33246813)
- [tetrachloroisophthalonitrile co-treated with procymidone] results in increased expression of CFTR mRNA (PMID 33246813)
- [procymidone co-treated with tetrachloroisophthalonitrile] results in decreased expression of CPT1A mRNA (PMID 33246813)
- [tetrachloroisophthalonitrile co-treated with procymidone] results in increased expression of DEFA20 mRNA (PMID 33246813)
- [tetrachloroisophthalonitrile co-treated with procymidone] results in increased expression of DEFA3 mRNA (PMID 33246813)
- [tetrachloroisophthalonitrile co-treated with procymidone] results in increased expression of DEFA5 mRNA (PMID 33246813)
- [procymidone co-treated with tetrachloroisophthalonitrile] results in decreased expression of DGAT1 mRNA (PMID 33246813)
- [procymidone co-treated with tetrachloroisophthalonitrile] results in decreased expression of DGAT2 mRNA (PMID 33246813)
- [procymidone co-treated with tetrachloroisophthalonitrile] results in decreased expression of FABP1 mRNA (PMID 33246813)
- [procymidone co-treated with tetrachloroisophthalonitrile] results in decreased expression of FASN mRNA (PMID 33246813)
- [procymidone co-treated with tetrachloroisophthalonitrile] results in decreased expression of GCK mRNA (PMID 33246813)
- [procymidone co-treated with tetrachloroisophthalonitrile] results in decreased expression of GPAM mRNA (PMID 33246813)
- [procymidone co-treated with tetrachloroisophthalonitrile] results in decreased expression of INS1 protein (PMID 33246813)
- [tetrachloroisophthalonitrile co-treated with procymidone] results in increased expression of KLF4 mRNA (PMID 33246813)
- [tetrachloroisophthalonitrile co-treated with procymidone] results in increased expression of LYZ1 mRNA (PMID 33246813)
- [tetrachloroisophthalonitrile co-treated with procymidone] results in increased expression of MEP1B mRNA (PMID 33246813)
- [procymidone co-treated with tetrachloroisophthalonitrile] results in increased expression of MLXIP mRNA (PMID 33246813)
- [procymidone co-treated with tetrachloroisophthalonitrile] results in decreased expression of MTTP mRNA (PMID 33246813)
- [tetrachloroisophthalonitrile co-treated with procymidone] results in increased expression of MUC17 mRNA (PMID 33246813)
- [tetrachloroisophthalonitrile co-treated with procymidone] results in decreased expression of MUC2 protein (PMID 33246813)
- [procymidone co-treated with tetrachloroisophthalonitrile] results in decreased expression of PKLR mRNA (PMID 33246813)
- [tetrachloroisophthalonitrile co-treated with procymidone] results in increased expression of PLA2G4A mRNA (PMID 33246813)
- [procymidone co-treated with tetrachloroisophthalonitrile] results in decreased expression of PPARA mRNA (PMID 33246813)
- [procymidone co-treated with tetrachloroisophthalonitrile] results in decreased expression of PPARG mRNA (PMID 33246813)
- [procymidone co-treated with tetrachloroisophthalonitrile] results in decreased expression of SCD1 mRNA (PMID 33246813)
- [tetrachloroisophthalonitrile co-treated with procymidone] results in increased expression of SLC12A2 mRNA (PMID 33246813)
- [tetrachloroisophthalonitrile co-treated with procymidone] results in increased expression of SLC26A3 mRNA (PMID 33246813)
- [procymidone co-treated with tetrachloroisophthalonitrile] results in decreased expression of SLC27A2 mRNA (PMID 33246813)
- [tetrachloroisophthalonitrile co-treated with procymidone] results in increased expression of SLC9A3 mRNA (PMID 33246813)

Effects on cell and tissue processes:
- [tetrachloroisophthalonitrile affects carnitine metabolic process] which results in decreased abundance of propionylcarnitine, in Blood (PMID 33246813)
- [tetrachloroisophthalonitrile co-treated with procymidone] affects carnitine metabolic process, in Blood (PMID 33246813)
- [[tetrachloroisophthalonitrile co-treated with procymidone] affects carnitine metabolic process] which results in decreased abundance of propionylcarnitine, in Blood (PMID 33246813)
- [[tetrachloroisophthalonitrile co-treated with procymidone] affects carnitine metabolic process] which results in increased abundance of Carnitine, in Blood (PMID 33246813)
- [procymidone co-treated with tetrachloroisophthalonitrile] affects fatty acid metabolic process, in Serum (PMID 33246813)
- [procymidone co-treated with tetrachloroisophthalonitrile] affects fatty acid metabolic process, in Liver (PMID 33246813)
- [[procymidone co-treated with tetrachloroisophthalonitrile] affects fatty acid metabolic process] which results in decreased abundance of Fatty Acids, Nonesterified, in Serum (PMID 33246813)
- [[procymidone co-treated with tetrachloroisophthalonitrile] affects fatty acid metabolic process] which results in decreased abundance of Fatty Acids, Nonesterified, in Liver (PMID 33246813)
- tetrachloroisophthalonitrile affects fatty acid metabolic process, in Serum (PMID 33246813)
- tetrachloroisophthalonitrile affects fatty acid metabolic process, in Liver (PMID 33246813)
- [tetrachloroisophthalonitrile affects fatty acid metabolic process] which results in decreased abundance of Fatty Acids, Nonesterified, in Serum (PMID 33246813)
- [tetrachloroisophthalonitrile affects fatty acid metabolic process] which results in decreased abundance of Fatty Acids, Nonesterified, in Liver (PMID 33246813)
- [procymidone co-treated with tetrachloroisophthalonitrile] affects glucose metabolic process, in Serum (PMID 33246813)
- [procymidone co-treated with tetrachloroisophthalonitrile] affects glucose metabolic process, in Liver (PMID 33246813)
- [[procymidone co-treated with tetrachloroisophthalonitrile] affects glucose metabolic process] which results in increased abundance of Glucose, in Serum (PMID 33246813)
- [[procymidone co-treated with tetrachloroisophthalonitrile] affects glucose metabolic process] which results in increased abundance of Glucose, in Liver (PMID 33246813)
- tetrachloroisophthalonitrile affects glucose metabolic process, in Serum (PMID 33246813)
- tetrachloroisophthalonitrile affects glucose metabolic process, in Liver (PMID 33246813)
- [tetrachloroisophthalonitrile affects glucose metabolic process] which results in increased abundance of Glucose, in Serum (PMID 33246813)
- [tetrachloroisophthalonitrile affects glucose metabolic process] which results in increased abundance of Glucose, in Liver (PMID 33246813)
- tetrachloroisophthalonitrile results in increased negative regulation of estradiol secretion, in Plasma (PMID 30586609)
- tetrachloroisophthalonitrile results in increased negative regulation of organ growth, in Liver (PMID 30586609)
- tetrachloroisophthalonitrile results in increased negative regulation of organ growth, in Spleen (PMID 30586609)
- tetrachloroisophthalonitrile results in increased negative regulation of ovarian follicle development, in Ovary (PMID 30586609)
- tetrachloroisophthalonitrile results in increased negative regulation of progesterone secretion, in Plasma (PMID 30586609)
- tetrachloroisophthalonitrile results in increased positive regulation of apoptotic process, in Ovary (PMID 30586609)
- tetrachloroisophthalonitrile results in increased primary follicle stage, in Ovarian Follicle (PMID 30586609)
- [procymidone co-treated with tetrachloroisophthalonitrile] affects pyruvate metabolic process, in Liver (PMID 33246813)
- [[procymidone co-treated with tetrachloroisophthalonitrile] affects pyruvate metabolic process] which results in decreased abundance of Pyruvic Acid, in Liver (PMID 33246813)
- tetrachloroisophthalonitrile affects pyruvate metabolic process, in Liver (PMID 33246813)
- [tetrachloroisophthalonitrile affects pyruvate metabolic process] which results in decreased abundance of Pyruvic Acid, in Liver (PMID 33246813)
- tetrachloroisophthalonitrile results in decreased smoothened signaling pathway, in 3T3 Cells (PMID 31652400)
- [procymidone co-treated with tetrachloroisophthalonitrile] affects triglyceride metabolic process, in Serum (PMID 33246813)
- [procymidone co-treated with tetrachloroisophthalonitrile] affects triglyceride metabolic process, in Liver (PMID 33246813)
- [procymidone co-treated with tetrachloroisophthalonitrile] affects triglyceride metabolic process, in Ileum (PMID 33246813)
- [procymidone co-treated with tetrachloroisophthalonitrile] affects triglyceride metabolic process, in Colon (PMID 33246813)
- [procymidone co-treated with tetrachloroisophthalonitrile] affects triglyceride metabolic process, in Feces (PMID 33246813)
- [[procymidone co-treated with tetrachloroisophthalonitrile] affects triglyceride metabolic process] which results in decreased abundance of Triglycerides, in Serum (PMID 33246813)
- [[procymidone co-treated with tetrachloroisophthalonitrile] affects triglyceride metabolic process] which results in decreased abundance of Triglycerides, in Liver (PMID 33246813)
- [[procymidone co-treated with tetrachloroisophthalonitrile] affects triglyceride metabolic process] which results in decreased abundance of Triglycerides, in Colon (PMID 33246813)
- [[procymidone co-treated with tetrachloroisophthalonitrile] affects triglyceride metabolic process] which results in increased abundance of Triglycerides, in Ileum (PMID 33246813)
- [[procymidone co-treated with tetrachloroisophthalonitrile] affects triglyceride metabolic process] which results in increased abundance of Triglycerides, in Feces (PMID 33246813)
- tetrachloroisophthalonitrile affects triglyceride metabolic process, in Serum (PMID 33246813)
- tetrachloroisophthalonitrile affects triglyceride metabolic process, in Liver (PMID 33246813)
- tetrachloroisophthalonitrile affects triglyceride metabolic process, in Ileum (PMID 33246813)
- tetrachloroisophthalonitrile affects triglyceride metabolic process, in Colon (PMID 33246813)
- tetrachloroisophthalonitrile affects triglyceride metabolic process, in Feces (PMID 33246813)
- [tetrachloroisophthalonitrile affects triglyceride metabolic process] which results in decreased abundance of Triglycerides, in Serum (PMID 33246813)
- [tetrachloroisophthalonitrile affects triglyceride metabolic process] which results in decreased abundance of Triglycerides, in Liver (PMID 33246813)
- [tetrachloroisophthalonitrile affects triglyceride metabolic process] which results in decreased abundance of Triglycerides, in Colon (PMID 33246813)
- [tetrachloroisophthalonitrile affects triglyceride metabolic process] which results in increased abundance of Triglycerides, in Ileum (PMID 33246813)
- [tetrachloroisophthalonitrile affects triglyceride metabolic process] which results in increased abundance of Triglycerides, in Feces (PMID 33246813)
